Dysfunctional KR domain in the aur biosynthetic pathway leads to the production of 2
Loss of Single‐Domain Function in a Modular Assembly Line Alters the Size and Shape of a Complex Polyketide. Huiyun Peng, et al. Angew Chem Int Ed Engl. 2019 Dec 9;58(50):18252-18256. PMC6916388, F2

Dysfunctional KR domain in the aur biosynthetic pathway leads to the production of 2. A) Non‐colinear polyketide biosynthesis in the aur pathway. Inactive ACP0 and AT4 are indicated with brackets. B) Model for lut biosynthesis. β‐Keto reduction does not take place in AurB, one module in AurC is skipped. C) S. albus::pHY127 (KR2 null mutant) shows strong yellow pigmentation on MS agar plate. The catalytic residue tyrosine was mutated to phenylalanine in YAAAN motif to create KR2 null mutant. D) HPLC profiles of (i) reference of 1, (ii) reference of 2, (iii) metabolites of heterologous expression strain S. albus::pHJ48 (S. albus_aur PKS), and (iv) KR2 null mutant, UV detection is at 350 nm.
